Organism: Homo sapiens

Complexes listed under this subunit:
1. IDH3B, IDH1, IDH2, [this subunit], IDH3G [KEGG-MEDICUS]
2. HT_SC_Cluster76: AHSA1, [this subunit], GCN1, XPO5, ABCF3 [Compleat]
3. IDH3B x2, [this subunit] x2 [PDB; PDB:8grd, PDB:8grb, PDB:6kdf, PDB:6kdy, PDB:6ke3, PDB:8gru, PDB:6kde]
4. [this subunit], IDH3G [PDB, hu.MAP2; PDB:8grh, PDB:5grl, PDB:5gre, PDB:6l59, PDB:5gri, PDB:5grh, PDB:5grf, PDB:5yvt]
5. IDH: IDH3B x2, [this subunit] x4, IDH3G x2 [CORUM, Compleat, ComplexPortal, PDB, SIGNOR, hu.MAP2, hu.MAP3; PMID 36375638, 11042198, 14555658, 14755292, 28098230, 28139779; PDB:8GS5, PDB:7ce3, PDB:8GRH, PDB:8gs5, PDB:8GRG]

Subunit: IDH3A